2-deoxy-D-ribose 1-phosphate degradation in Clostridium botulinum (strain Langeland / NCTC 10281 / Type F)

Class: Carbohydrate degradation

Sub-pathway: D-glyceraldehyde 3-phosphate and acetaldehyde from 2-deoxy-alpha-D-ribose 1-phosphate
Step 2 of 2: Deoxyribose-phosphate aldolase, gene deoC (CLI_1645), UniProt A7GDP8, EC 4.1.2.4
  2-deoxy-D-ribose 5-phosphate = D-glyceraldehyde 3-phosphate + acetaldehyde [RHEA:12821]
  Location: Cytoplasm
  Function: Catalyzes a reversible aldol reaction between acetaldehyde and D-glyceraldehyde 3-phosphate to generate 2-deoxy-D-ribose 5-phosphate.
  Evidence for the pathway: by sequence model
